Transport Outer Membrane Porin in Escherichia coli BL21(DE3)
Subsystem of iECD_1391, a genome-scale metabolic model of Escherichia coli BL21(DE3). It holds 18 reactions and 4 genes.

1. Deoxyribose transport via diffusion extracellular to periplasm (DRIBtex)
   Deoxyribose [extracellular space] <=> Deoxyribose [periplasm]
   Genes: phoE or ompN or ompC

2. AEP transport via diffusion extracellular to periplasm (AEPtex)
   2-Aminoethylphosphonate [extracellular space] <=> 2-Aminoethylphosphonate [periplasm]
   Genes: phoE or ompN or ompC

3. Citrate transport via diffusion extracellular to periplasm (ICITtex)
   Isocitrate [extracellular space] <=> Isocitrate [periplasm]
   Genes: phoE or ompN or ompC

4. L cystine transport via diffusion extracellular to periplasm (CYSItex)
   L Cystine [extracellular space] <=> L Cystine [periplasm]
   Genes: phoE or ompN or ompC

5. D Tagatose transport via diffusion extracellular to periplasm (TAGtex)
   D-Tagatose [extracellular space] <=> D-Tagatose [periplasm]
   Genes: phoE or ompN or ompC

6. D Glycerate 2 phosphate transport via diffusion extracellular to periplasm (2PGtex)
   D-Glycerate 2-phosphate [extracellular space] <=> D-Glycerate 2-phosphate [periplasm]
   Genes: phoE or ompN or ompC

7. Formamide transport via diffusion extracellular to periplasm (FOAMtex)
   Formamide [extracellular space] <=> Formamide [periplasm]
   Genes: phoE or ompN or ompC

8. Oxaloacetate transport via diffusion extracellular to periplasm (OAAtex), EC 5.3.2.2
   Oxaloacetate [extracellular space] <=> Oxaloacetate [periplasm]
   Genes: ompN or phoE or ompC

9. Tetrathionate transport via diffusion extracellular to periplasm (TETtex)
   Tetrathionate [extracellular space] <=> Tetrathionate [periplasm]
   Genes: phoE or ompN or ompC

10. Salmochelin SX via diffusion extracellular to periplasm (SALCHSXtex)
   Salmochelin-SX [extracellular space] <=> Salmochelin-SX [periplasm]
   Genes: phoE or ompN or ompC

11. Cisaconitat transport via diffusion extracellular to periplasm (ACONCtex)
   Cis-Aconitate [extracellular space] <=> Cis-Aconitate [periplasm]
   Genes: phoE or ompN or ompC

12. Aminoimidazole riboside transport via diffusion extracellular to periplasm (AIRStex)
   Aminoimidazole-riboside [extracellular space] <=> Aminoimidazole-riboside [periplasm]
   Genes: phoE or ompN or ompC

13. 3 hydroxyphenylacetic acid transport via diffusion extracellular to periplasm (3hoxpactex)
   3 Hydroxyphenylacetic acid [extracellular space] <=> 3 Hydroxyphenylacetic acid [periplasm]
   Genes: phoE or ompF or ompN or ompC

14. D Galactosamine transport transport via diffusion extracellular to periplasm (GALAMtex)
   D Galactosamine [extracellular space] <=> D Galactosamine [periplasm]
   Genes: phoE or ompF or ompN or ompC

15. Cellobiose transport transport via diffusion extracellular to periplasm (CLBtex)
   Cellobiose [extracellular space] <=> Cellobiose [periplasm]
   Genes: phoE or ompF or ompN or ompC

16. Raffinose transport transport via diffusion extracellular to periplasm (RAFFtex)
   Raffinose [extracellular space] <=> Raffinose [periplasm]
   Genes: phoE or ompF or ompN or ompC

17. Salicin transport transport via diffusion extracellular to periplasm (SALCNtex)
   Salicin [extracellular space] <=> Salicin [periplasm]
   Genes: phoE or ompF or ompN or ompC

18. 3 Phospho D glycerate transport via diffusion extracellular to periplasm (3PGtex)
   3-Phospho-D-glycerate [extracellular space] <=> 3-Phospho-D-glycerate [periplasm]
   Genes: phoE or ompN or ompC